Pathway figure: Hepatic metabolism of BPs and disruption of liver enzyme activity
Paper: Mitigating Dietary Bisphenol Exposure Through the Gut Microbiota: The Role of Next-Generation Probiotics in Bacterial Detoxification. Paulina Emanowicz, et al. Nutrients. 2024 Nov;16(21). PMC11547510, F2
Possible Homo sapiens genes, matched automatically to the figure's text: DST, SLC35A2, UGT1A, UGT1A1, UGT1A2P, UGT1A3, UGT1A4, UGT1A5, UGT1A6, UGT1A7, UGT1A8, UGT1A9, UGT1A10, UGT1A11P, UGT1A12P, UGT1A13P, UGT2A1, UGT2A2, UGT2A3, UGT2B4, UGT2B7, UGT2B10, UGT2B11, UGT2B15, UGT2B17, UGT2B24P, UGT2B25P, UGT2B26P, UGT2B27P, UGT2B28, UGT2B29P, UGT3A1, UGT3A2, UGT8, ADHFE1, NAP1L2

Caption: The hepatic metabolism of BPs and disruption of liver enzyme activity. The diagram illustrates the liver metabolism of BPs, which involves key liver enzymes from the Uridine 5 diphosphate glucuronosyltransferase (UGT) and sulfotransferase (SULT) families. This process aims to reduce the toxicity of these compounds and eliminate their hormonal activity, with the exception of BPB glucuronide and BPS glucuronide, which still exhibit estrogenic activity after liver metabolism. In pathological conditions such as obesity and diabetes, abnormalities in UGT activity lead to an increase in unconjugated BPs in the body, which resemble beta-estradiol and contribute to metabolic pathway disturbances and interactions with estrogen receptors
